TAF9 (TAF9 RNA polymerase II, TATA box binding protein (TBP)-associated factor, 32kDa)
Signalling relations curated in SPIKE. Organism: Homo sapiens.

- Member of: PCAF (complex); TFTC (complex); STAGA (complex)
- Interacts with: DRAP1 (IP) [PMID 16713569]; COIL (IP) [PMID 16713569]; TAF6 (IP) [PMID 16713569]; TAF6L (IP) [PMID 9674425, 16713569]; RNF138 (IP) [PMID 16713569]; NOP56 (IP) [PMID 16713569]; EEF1A1 (IP) [PMID 16169070, 16713569]; NARF (Y2H) [PMID 16713569]; CCR5 (Y2H) [PMID 17145710]; RPS14 (IP) [PMID 16713569]; KPNA6 (IP) [PMID 16713569]; HNF4A [PMID 9792714]; BRCA1 (Y2H) [PMID 17145710]; NUP54 (IP) [PMID 16713569]; KAT2B (IP) [PMID 9674425]; KPNA1 (IP) [PMID 16713569]; UBA1 (IP) [PMID 16713569]